An enzyme

[Reaction]
* Endohydrolysis of (1->3)-alpha-L-galactosidic linkages in agarose, yielding agarotetraose as the major product

This enzyme is alpha-agarase.
EC 3.2.1.158
Class: Hydrolases > Glycosylases > Glycosidases, i.e. enzymes that hydrolyse O- and S-glycosyl compounds
Systematic name: agarose 3-glycanohydrolase
Also called: agarase (ambiguous); agaraseA33

[Comment]
* Requires Ca2+. The enzyme from Thalassomonas sp. can use agarose, agarohexaose and neoagarohexaose as substrate. The products of agarohexaose hydrolysis are dimers and tetramers, with agarotetraose being the predominant product, whereas hydrolysis of neoagarohexaose gives rise to two types of trimer. While the enzyme can also hydrolyse the highly sulfated agarose porphyran very efficiently, it cannot hydrolyse the related compounds kappa-carrageenan (see EC 3.2.1.83) and iota-carrageenan (see EC 3.2.1.157) [2]. See also EC 3.2.1.81, beta-agarase.

[Orthologs]
* alpha-agarase (agaA, K20851)

[History]
* EC 3.2.1.158 created 2006

[References]
* Potin P et al. Purification and characterization of the alpha-agarase from Alteromonas agarlyticus (Cataldi) comb. nov., strain GJ1B. Eur J Biochem 214:599-607 (1993) PMID:8513809
* Ohta Y et al. Purification and characterization of a novel alpha-agarase from a Thalassomonas sp. Curr Microbiol 50:212-6 (2005) PMID:15902469
